GMP biosynthesis in Clostridioides difficile (strain 630) (Peptoclostridium difficile)

Class: Purine metabolism

Sub-pathway: GMP from XMP (L-Gln route)
Step 1 of 1: GMP synthase [glutamine-hydrolyzing], gene guaA (CD630_01980), UniProt Q18CT8, EC 6.3.5.2
  XMP + L-glutamine + ATP + H2O = GMP + L-glutamate + AMP + diphosphate + 2 H(+) [RHEA:11680]
  Evidence for the pathway: by sequence model
